MNXR155055: Cytochrome b6/f complex periplasm

Reaction: Oxidized rieske [side 1] + Ferrocytochrome c6 [side 2] = Reduced rieske [side 1] + Ferricytochrome c6 [side 2]
Not balanced or not checked. Transport between compartments.

The same reaction in each source database:
- BiGG CBFC2pb (Cytochrome b6/f complex periplasm): Ferrocytochrome c6 [periplasm] + Oxidized rieske B6 [y] = Ferricytochrome c6 [periplasm] + Reduced rieske B6 [y]
- BiGG CBFC2ub (Cytochrome b6/f complex): Ferrocytochrome c6 [lysosome] + Oxidized rieske B6 [u] = Ferricytochrome c6 [lysosome] + Reduced rieske B6 [u]
